Relations of Homo sapiens STK11 in HumanCyc, through Pathway Commons
The pairs below are inferred automatically from reactions and complexes. Any citations are for those, not for the pair itself.

STK11 catalyses a step that follows the step catalysed by OGA [PMID 11788610].